Category: nucleus outer membrane
Organism: Homo sapiens
Source: Ramilowski location, location

Members (11):
DMPK, EMD, KASH5, LRPPRC, LTC4S, SIGMAR1, SYNE1, SYNE2, SYNE3, SYNE4, TMEM109